Class: enzyme

Members:
Angiotensin-converting enzyme: ACE (angiotensin I converting enzyme)
Angiotensin-converting enzyme 2: ACE2 (angiotensin converting enzyme 2)

Target family: M2: Angiotensin-converting enzymes (ACE and ACE2)